# FAAH (Fatty acid amide hydrolase, Q7XJJ7), Arabidopsis thaliana

Lipid metabolism enzyme curated in SwissLipids (SLP:000001900). Curated reactions: 4.

- H2O + linoleoyl ethanolamide => ethanolamine + (9Z,12Z)-octadecadienoate [RHEA:35568]
- H2O + N-dodecanoyl ethanolamine => dodecanoate + ethanolamine [RHEA:45457]
- H2O + N-tetradecanoylethanolamine => tetradecanoate + ethanolamine [RHEA:45453]
- H2O + N-hexadecanoyl ethanolamine => hexadecanoate + ethanolamine [RHEA:45065]